RANBP3
Type: protein
Organism: Homo sapiens
Identifier: Q9H6Z4
Protein name: Ran-binding protein 3

Curated causal relations that act on it:
AKT (protein family: AKT1, AKT2, AKT3) up-regulates the quantity of RANBP3 by phosphorylation at Ser57 (HGTGHPEsAGEHALE).
  Evidence (PMID 18280241; Homo sapiens, HEK-293 cell): Akt phosphorylates RanBP3 at Serine 58 residue in vitro and in vivo. RanBP3 phosphorylation increases its affinity towards Ran

RPS6KA1 (Ribosomal protein S6 kinase alpha-1) up-regulates the quantity of RANBP3 by phosphorylation at Ser57 (HGTGHPEsAGEHALE).
  Evidence (PMID 18280241; Homo sapiens, HEK-293 cell): RSK phosphorylates RanBP3 at Serine 58 residue in vitro and in vivo.RanBP3 phosphorylation increases its affinity towards Ran

RPS6KA3 (Ribosomal protein S6 kinase alpha-3) up-regulates the quantity of RANBP3 by phosphorylation at Ser57 (HGTGHPEsAGEHALE).
  Evidence (PMID 18280241; Homo sapiens, HEK-293 cell): RSK phosphorylates RanBP3 at Serine 58 residue in vitro and in vivo.RanBP3 phosphorylation increases its affinity towards Ran

AKT (protein family: AKT1, AKT2, AKT3) acts, with unknown effect, on RANBP3 by phosphorylation at Ser126 (VKRERTSsLTQFPPS).
  Evidence (PMID 18280241; Homo sapiens): Akt regulates ranbp3 phosphorylation in vitro and in vivo

AKT1 (RAC-alpha serine/threonine-protein kinase) acts, with unknown effect, on RANBP3 by phosphorylation at Ser126 (VKRERTSsLTQFPPS).
  Evidence (PMID 18280241; Homo sapiens): Akt regulates ranbp3 phosphorylation in vitro and in vivo

RPS6K (protein family: RPS6KA5, RPS6KA4, RPS6KA3, RPS6KA2, RPS6KA1) acts, with unknown effect, on RANBP3 by phosphorylation at Ser126 (VKRERTSsLTQFPPS).
  Evidence (PMID 18280241; Homo sapiens): Rsk phosphorylates serine 58 of ranbp3 in vitro and in vivo

RPS6KA1 (Ribosomal protein S6 kinase alpha-1) acts, with unknown effect, on RANBP3 by phosphorylation at Ser126 (VKRERTSsLTQFPPS).
  Evidence (PMID 18280241; Homo sapiens): Rsk phosphorylates serine 58 of ranbp3 in vitro and in vivo